EMP pathway for glucose decomposition and production of acetate, propionate, and butyrate from pyruvate
Changes of Fermentation Pathways of Fecal Microbial Communities Associated with a Drug Treatment That Increases Dietary  Starch in the Human Colon. Meyer J. Wolin, et al. Appl Environ Microbiol. 1999 Jul;65(7):2807-2812. PMC91421, F2

EMP pathway for glucose decomposition and production of acetate, propionate, and butyrate from pyruvate. The numbers of the C atoms of glucose that are found in the various C atoms of products formed by the pathway are indicated, as are the carbons of propionate that are formed from carbon dioxide (indicated by asterisks). Details of the enzyme reactions between glucose and pyruvate and between pyruvate and acetate, propionate, and butyrate are not shown. For details of enzyme reactions between glucose and pyruvate and between pyruvate and acetate, propionate, and butyrate, see reference .
